MNXR136835: coumaryl-coa lyase

Reaction: (E)-4-coumaroyl-CoA (MNXM1363816) + H2O (WATER) = 4-hydroxyphenyl-beta-hydroxypropionyl-coa (MNXM91997)
Not balanced or not checked.
Compounds:
- (E)-4-coumaroyl-CoA (MNXM1363816; chebi:85008), C30H38N7O18P3S, charge -4, SMILES CC(C)(COP(=O)([O-])OP(=O)([O-])OC[C@H]1O[C@@H](N2C=NC3=C2N=CN=C3N)[C@H](O)[C@@H]1OP(=O)([O-])[O-])[C@@H](O)C(=O)NCCC(=O)NCCSC(=O)/C=C/C1=CC=C(O)C=C1
- H2O (WATER; mnx:WATER), H2O, charge 0, SMILES [H]O[H]
- 4-hydroxyphenyl-beta-hydroxypropionyl-coa (MNXM91997; seedM:cpd16656)

The same reaction in each source database:
- ModelSEED rxn12247 (coumaryl-coa lyase; RXNIM-6095): H2O + H+ + 4-Coumaroyl-CoA = 4-hydroxyphenyl-beta-hydroxypropionyl-coa
